Adenosylcobalamin biosynthesis in Bradyrhizobium diazoefficiens (strain JCM 10833 / BCRC 13528 / IAM 13628 / NBRC 14792 / USDA 110)

Class: Cofactor biosynthesis

Member: Cobyric acid synthase, gene cobQ (bll3259), UniProt Q89Q71
  Function: Catalyzes amidations at positions B, D, E, and G on adenosylcobyrinic A,C-diamide. NH(2) groups are provided by glutamine, and one molecule of ATP is hydrogenolyzed for each amidation.
  Evidence for the pathway: by sequence model

Sub-pathway: adenosylcobalamin from cob(II)yrinate a,c-diamide
Step 7 of 7: Adenosylcobinamide-GDP ribazoletransferase, gene cobS (bll3255), UniProt Q89Q75, EC 2.7.8.26
  alpha-ribazole + adenosylcob(III)inamide-GDP = adenosylcob(III)alamin + GMP + H(+) [RHEA:16049]
  alpha-ribazole 5'-phosphate + adenosylcob(III)inamide-GDP = adenosylcob(III)alamin 5'-phosphate + GMP + H(+) [RHEA:23560]
  Cofactors: Mg(2+)
  Location: Cell inner membrane; Multi-pass membrane protein
  Evidence for the pathway: by sequence model
